2,4',5-trichlorobiphenyl
Leptuca pugilator, Comparative Toxicogenomics Database, MeSH C015550

2,4',5-trichlorobiphenyl results in decreased activity of protein:
- CTBS (PMID 10190035)
